Pathway figure: Sugar and lipid precursors of prominent members of simple glycolipid groups and their furnishing pathways
Paper: Simple glycolipids of microbes: Chemistry, biological activity and metabolic engineering. Ahmad Mohammad Abdel-Mawgoud, et al. Synth Syst Biotechnol. 2018 Mar;3(1):3-19. PMC5884252, Fig. 5
Possible Homo sapiens genes, matched automatically to the figure's text: PGLS

Caption: Sugar and lipid precursors of prominent members of simple glycolipid groups and their furnishing pathways. Biosynthesis of simple glycolipids that harbor glucoside units, like glucosides of astaxanthin and zeaxanthin as well as glucosylated sterols , cellobiose and sophorose lipids , require UDP-glucose as glycosyl donor. Peculiar glycosyl donors that are activated in other ways than UDP are required in case of rhamnolipids , trehalolipids , vicenistatin and elaiophylin . All glycosyl donors are derived from glucose -1-phosphate except that of glycosylated hopanoids whose glycosyl donors is derived from β-d-fructofuranose-6-phosphate and ribose . Mannosylerythritol lipids are expected to derive the glycosyl unit, mannosylerythritol, from erythritol and GDP-mannose which originate from d-erythrose-4-phosphate and β-d-fructofuranose-6-phosphate intermediates of the pentose phosphate pathway as described in the yeast Yarrowia lipolytica, . The lipid moiety originates mostly from fatty acid synthesis and/or β-oxidation except glycosylated macrolides, carotenoids and sterols/hopanoids whose lipid moiety is furnished from the polyketide for the former and from mevalonate/isoprenoid pathway for the latter two groups. 6PGL: 6-phosphogluconolactone; 6PG: 6-phosphogluconic acid; Ru5P: d-Ribulose-5-phosphate; R5P: d-Ribose-5-phosphate; X5P: d-Xylulose-5-phosphate; S7P: d-Sedoheptulose-7-phosphate; Gly3P: D-Glyceraldehyde-3-phosphate; DHAP: Dihydroxyacetone phosphate; Ery4P: d-Erythrose-4-phosphate; Fru6P: β-d-Fructofuranose-6-phosphate; Fru1,6BP: β-d-Fructofuranose-1,6-bisphosphate; dTDP-Rha: dTDP-rhamnose; Tre6P: Trehalose-6-phosphate; Glc: d-Glucopyranose; Glc1P: Glucose-1-phosphate; Glc6P: Glucose-6-phosphate; UDP-glc: Uridine diphosphate glucose; UDP-AcGln: Uridine diphosphate N-acetylglucosamine; Man1P: Mannose-1-phosphate; GDP-Man: GDP-mannose; R-3-OH-acyl-X1: R-3-hydroxy acyl-X1 (X1 = -CoA/-ACP); X2 = Mycolyl Carrier Protein. PPP: Pentose Phosphate Pathway. Dashed lines means that multiple biosynthetic steps are involved.
